Organism: Pseudomonas aeruginosa PAO1
Location: Cytoplasmic Membrane
General function: amino acid transport

Protein: conserved hypothetical protein (PA4757); also called yeaS